# centrosomal protein CEP57
KEGG ortholog K16762
Symbol: CEP57

[Diseases]
  Mosaic variegated aneuploidy syndrome (H01288)

[Functional classification]
  KEGG Orthology (KO) > Brite Hierarchies > Protein families: genetic information processing > Chromosome and associated proteins
  Chromosome and associated proteins > Eukaryotic type > Centrosome formation proteins > Other centrosome associated proteins

[Genes in model organisms]
  Homo sapiens (human): CEP57L1, CEP57
  Mus musculus (house mouse): Cep57l1, Cep57
  Rattus norvegicus (rat): Cep57l1, Cep57
  Danio rerio (zebrafish): cep57l1, cep57

[References]
  Snape K et al. Mutations in CEP57 cause mosaic variegated aneuploidy syndrome. Nat Genet 43:527-9 (2011) doi:10.1038/ng.822
  Bossard C et al. Translokin is an intracellular mediator of FGF-2 trafficking. Nat Cell Biol 5:433-9 (2003) doi:10.1038/ncb979
